Automatic matches of the figure's words to Homo sapiens gene names (unchecked): BED, REST, SMAD2, SMAD3, IGF1, RHEB, TSC2, TSC1, MTOR

Caption: Key signalling pathways involved in muscle atrophy and hypertrophy. Resistance exercise training and muscle disuse (e.g. following injury and/or bed rest) stimulate muscle hypertrophy (green arrows) and atrophy (red arrows), respectively, and are dependent on positive and negative regulation of a number of key signalling pathways. Resistance training can increase skeletal muscle hypertrophy by activating the Akt and mTOR signalling pathways via both IGF-1 signalling and mechanical stimulation of cell membrane integrins. Activated mTOR increases muscle protein synthesis by phosphorylating a range of key protein substrates, such as GSK-3β, p70S6K and 4E-BP1. In contrast, muscle disuse results in atrophy by increasing myostatin expression, that in turn, regulates downstream myostatin signalling pathways. Myostatin negatively regulates muscle protein synthesis by inhibiting the Akt pathway, which in turn negatively regulates the mTOR signalling pathway via TSC1/2 and Rheb. Increased myostatin also leads to FOXO translocation to the cell nucleus, increasing transcription of genes involved in muscle protein breakdown. Simultaneously, myostatin signalling inhibits satellite cell proliferation and differentiation by inhibiting MRF4 and activating the Smad2/Smad3 complex, switching on genes involved in muscle wasting and leading to muscle fibrosis. Akt, protein kinase B; 4E-BP1, eukaryotic initiation factor 4E-binding protein 1; GDP, guanosine-5′-diphosphate; GTP, guanosine-5′-triphosphate; FAK, focal adhesion kinase; FOXO, forkhead box protein-O; MAFbx, muscle atrophy F-box gene; GSK-3β, glycogen synthase kinase-3 beta; mTOR, mammalian target of rapamycin; MRF4, myogenic regulatory factor-4; MuRF-1, muscle RING-finger protein-1; p70S6K, ribosomal protein S6 kinase beta-1; PI3K, phosphoinositide 3-kinase; Rheb, Ras homolog enriched in brain; Smad, receptor-regulated Smad; TSC, tuberous sclerosis proteins
Paper: Nutritional Interventions to Attenuate Quadriceps Muscle Deficits following Anterior Cruciate Ligament Injury and Reconstruction. Miriam J. Smith, et al. Sports Med. 2025 Jan 24;55(3). PMC11985700, F1
Pathway figure: Key signalling pathways involved in muscle atrophy and hypertrophy
